MNXR200610: reaction in the MetaNetX namespace

Reaction: alpha-D-Kdo-(2->6)-PEtN-lipid A (H. pylori) + 3-deoxy-alpha-D-manno-oct-2-ulosonate = alpha-D-Kdo-(2->4)-alpha-D-Kdo-(2->6)-1-PEtN-lipid A (H. pylori) + H2O
Mass and charge balanced.
Compounds:
- alpha-D-Kdo-(2->6)-PEtN-lipid A (H. pylori) (MNXM1560167; metacycM:CPD2DNV-11), C122H228N3O32P2, charge -3, SMILES CCCCCCCCCCCCCCCCCC(=O)O[C@H](CCCCCCCCCCCCC)CC(=O)N[C@H]1[C@H](OC[C@H]2O[C@H](OP(=O)([O-])OCC[NH3+])[C@H](NC(=O)C[C@H](O)CCCCCCCCCCCCCCC)[C@@H](OC(=O)C[C@H](O)CCCCCCCCCCCCC)[C@@H]2O)O[C@H](CO[C@]2(C(=O)[O-])C[C@@H](O)[C@@H](O)[C@@H]([C@H](O)CO)O2)[C@@H](OP(=O)([O-])[O-])[C@@H]1OC(=O)C[C@@H](CCCCCCCCCCCCCCC)OC(=O)CCCCCCCCCCCCC
- 3-deoxy-alpha-D-manno-oct-2-ulosonate (MNXM734870; chebi:85986), C8H13O8, charge -1, SMILES O=C([O-])[C@@]1(O)C[C@@H](O)[C@@H](O)[C@@H]([C@H](O)CO)O1
- alpha-D-Kdo-(2->4)-alpha-D-Kdo-(2->6)-1-PEtN-lipid A (H. pylori) (MNXM1560203; metacycM:CPD2DNV-9), C130H239N3O39P2, charge -4, SMILES CCCCCCCCCCCCCCCCCC(=O)O[C@H](CCCCCCCCCCCCC)CC(=O)N[C@H]1[C@H](OC[C@H]2O[C@H](OP(=O)([O-])OCC[NH3+])[C@H](NC(=O)C[C@H](O)CCCCCCCCCCCCCCC)[C@@H](OC(=O)C[C@H](O)CCCCCCCCCCCCC)[C@@H]2O)O[C@H](CO[C@]2(C(=O)[O-])C[C@@H](O[C@]3(C(=O)[O-])C[C@@H](O)[C@@H](O)[C@@H]([C@H](O)CO)O3)[C@@H](O)[C@@H]([C@H](O)CO)O2)[C@@H](OP(=O)([O-])[O-])[C@@H]1OC(=O)C[C@@H](CCCCCCCCCCCCCCC)OC(=O)CCCCCCCCCCCCC
- H2O (WATER; mnx:WATER), H2O, charge 0, SMILES [H]O[H]
EC numbers: 3.2.1

The same reaction in each source database:
- MetaCyc RXN2DNV-10: alpha-D-Kdo-(2->4)-alpha-D-Kdo-(2->6)-1-PEtN-lipid A (H. pylori) + H2O => alpha-D-Kdo-(2->6)-PEtN-lipid A (H. pylori) + 3-deoxy-alpha-D-manno-2-octulosonate
